MNXR204811: reaction in the MetaNetX namespace

Reaction: Ferrichrome (MNXM1582419) [side 1] = Ferrichrome (MNXM1582419) [side 2]
Mass and charge balanced. Transport between compartments.
Compounds:
- Ferrichrome (MNXM1582419; vmhM:fecrm), C27H45FeN9O12, charge 0, SMILES C[C@H]([O-])N([O-])CCCC1N=C(O)CN=C(O)CN=C(O)CN=C(O)C(CCCN([O-])[C@H](C)[O-])N=C(O)C(CCCN([O-])[C@@H](C)[O-])N=C1O.[Fe+6]

The same reaction in each source database:
- VMH FECRMtex: Ferrichrome [extracellular] => Ferrichrome [periplasm]
